Class: voltage-gated ion channel

Ligands:
- Endogenous: 5,6-epoxyeicosatrienoic acid (activator, agonist; pEC50 6.9; mouse; PMID 12879072)
- Approved drug: vildagliptin (activator, activation; pEC50 3.0; human; PMID 31735085)
- Approved drug: Crotamiton (inhibitor, inhibition; PMID 28612138)
- Approved drug: paracetamol (inhibitor, inhibition; pIC50 6.5; human; PMID 32051870)
- Approved drug: propofol (inhibitor, inhibition; pIC50 4.4; human; PMID 31636563)
- 4α-PDD (activator, agonist, selective; pEC50 6.5; human; PMID 12970074)
- 4α-PDD (activator, agonist; pEC50 6.7; mouse; PMID 11827975)
- 4α-PDH (activator, activation, selective; pEC50 7.1; mouse; PMID 19361196)
- GSK1016790A (activator, activation, selective; pEC50 8.7; human; PMID 18499743)
- GSK1016790A (activator, activation; pEC50 7.7; mouse; PMID 18499743)
- GSK1016790A (activator, activation; pEC50 8.0; rat; PMID 18499744)
- RN1747 (activator, activation, selective; pEC50 6.1; human; PMID 19737537)
- RN1747 (activator, activation; pEC50 5.4; rat; PMID 19737537)
- RN1747 (activator, activation; pEC50 5.4; mouse; PMID 19737537)
- arachidonic acid (activator, activation; pEC50 5.0; mouse; PMID 12879072)
- bisandrographolide (activator, agonist, selective; pEC50 6.0; mouse; PMID 16899456)
- citric acid (activator, agonist; pEC50 5.6; mouse; PMID 12692122)
- curcumin (activator, activation; pEC50 5.2; human; PMID 31664615)
- phorbol 12-myristate 13-acetate (activator, agonist; pEC50 5.5; mouse; PMID 11827975)
- phorbol 12-myristate 13-acetate (activator, agonist, non-selective; pEC50 7.9; human; PMID 12970074)
- puerarin (activator, activation; pEC50 4.8; human; PMID 33155599)
- quinazolin-4(3H) derivative 36 (activator, activation; pEC50 7.2; human; PMID 30629441)
- GSK2193874 (channel blocker, inhibition; pEC50 8.7; rat; PMID 23136043)
- GSK2193874 (channel blocker, inhibition; pEC50 8.3; mouse; PMID 23136043)
- GSK2193874 (channel blocker, inhibition; pEC50 7.4; human; PMID 23136043)
- Gd3+ (channel blocker, non-selective; human)
- HC067047 (channel blocker, inhibition, selective; pIC50 7.3; human; PMID 20956320)
- HC067047 (channel blocker, inhibition; pIC50 7.8; mouse; PMID 20956320)
- HC067047 (channel blocker, inhibition; pIC50 6.9; rat; PMID 20956320)
- La3+ (channel blocker, non-selective; human)
- NSC151066 (channel blocker, inhibition; pIC50 6.8; human; PMID 32959389)
- NSC212069 (channel blocker, inhibition; pIC50 7.2; human; PMID 32959389)
- NSC600684 (channel blocker, inhibition; pIC50 6.4; human; PMID 32959389)
- RN-9893 (channel blocker, antagonist, selective; pIC50 6.5; mouse; PMID 26235950)
- RN-9893 (channel blocker, antagonist, selective; pIC50 6.2; human; PMID 26235950)
- RN1734 (channel blocker, inhibition; pIC50 5.2; mouse; PMID 19737537)
- RN1734 (channel blocker, inhibition; pIC50 5.5; rat; PMID 19737537)
- RN1734 (channel blocker, inhibition, selective; pIC50 5.6; human; PMID 19737537)
- ruthenium red (channel blocker, antagonist; mouse; PMID 11827975)
- ruthenium red (channel blocker, inhibition, non-selective; pIC50 6.7; rat; PMID 12151520)
- AM404 (inhibitor, inhibition; pIC50 5.0; human; PMID 32051870)
- GSK-Bz derivative 2b (inhibitor, inhibition; pIC50 7.7; human; PMID 36696767)
- GSK2798745 (inhibitor, inhibition; pIC50 8.8; human; PMID 31413810)
- cimifugin (inhibitor, inhibition; pIC50 5.8; human; PMID 34087722)
- compound 39 [PMID: 42434955] (inhibitor, inhibition; pIC50 9.7; human; PMID 42434955)

Rank order of potency: Epoxyeicosatrieonic acids and NO-mediated cysteine S-nitrosylation|Constitutively active, heat (> 24°C - 32°C), mechanical stimuli (Mouse)

Target: TRPV4
Family: Transient Receptor Potential channels (TRP)
Genes: human TRPV4; mouse Trpv4; rat Trpv4